Possible Mus musculus genes, matched automatically to the figure's text: Socs3, Cuedc2, Cavin1

Caption: Endogenous activation of the JAK-STAT pathway and its regulation through natural inhibitors. PIASs act mainly by suppressing STAT-regulated gene expression and inhibiting STAT binding to DNA. Hyperactivation of the JAK-STAT pathway also activates its own negative feedback regulators: SOCS proteins. SOCS1 and SOCS3 inhibit signaling by different mechanisms: SOCS1 forms a binary complex with JAKs (phosphorylated or unphosphorylated) and inhibits their catalytic activity; SOCS3 inhibits JAK activity through the formation of a ternary complex, binding simultaneously to the cytokine receptor and JAKs. Cavin-1 and CUEDC2 inhibit the JAK-STAT pathway by interacting with SOCS1,3 via an SH2 domain PEST sequence.
Paper: Proteomimetics of Natural Regulators of JAK–STAT Pathway: Novel Therapeutic Perspectives. Sara La Manna, et al. Front Mol Biosci. 2021;8:792546. PMC8762217, F1
Pathway figure: Proteomimetics of Natural Regulators of JAK–STAT Pathway: Novel Therapeutic Perspectives
